A KEGG ortholog group

[Pathways]
Ras signaling pathway (map04014)
Sphingolipid signaling pathway (map04071)
Phospholipase D signaling pathway (map04072)
Osteoclast differentiation (map04380)
Fc epsilon RI signaling pathway (map04664)
Fc gamma R-mediated phagocytosis (map04666)
Chronic myeloid leukemia (map05220)

Name of this ortholog: GRB2-associated-binding protein 2
KEGG ortholog K08091
Symbol: GAB2

[Genes in model organisms]
Homo sapiens (human): GAB2
Mus musculus (house mouse): Gab2
Rattus norvegicus (rat): Gab2
Danio rerio (zebrafish): gab2

[References]
Wada T et al. The molecular scaffold Gab2 is a crucial component of RANK signaling and osteoclastogenesis. Nat Med 11:394-9 (2005) doi:10.1038/nm1203
Wang L et al. G-CSF stimulates Jak2-dependent Gab2 phosphorylation leading to Erk1/2 activation and cell proliferation. Cell Signal 20:1890-9 (2008) doi:10.1016/j.cellsig.2008.06.018
